WWP2 (WW domain containing E3 ubiquitin protein ligase 2)
Homo sapiens, CollecTRI2

Regulator class: candidate transcription cofactor
Content: signed links from curated resources and from text mining of abstracts (ExTRI2); counts in brackets are statements of an increase or a decrease

Activated targets (13):
- IL2 (interleukin 2): ExTRI2; PMID 19651900
- AKT1 (AKT serine/threonine kinase 1): ExTRI2; PMID 31837982, 29685889
- GSC (goosecoid homeobox): ExTRI2 (2 up, 0 down); PMID 27126000
- RUNX2 (RUNX family transcription factor 2): ExTRI2 (4 up, 0 down); PMID 31160553, 28500134
- EPAS1 (endothelial PAS domain protein 1): ExTRI2; PMID 36208715
- SOX6 (SRY-box transcription factor 6): ExTRI2 (2 up, 0 down); PMID 21170031, 27126000
- DMP1 (dentin matrix acidic phosphoprotein 1): ExTRI2 (4 up, 0 down); PMID 33164644, 35780838
- KLF5 (KLF transcription factor 5): ExTRI2 (2 up, 0 down); PMID 22912667, 33164644
- CCL5 (C-C motif chemokine ligand 5): ExTRI2; PMID 36450710
- PDCD4 (programmed cell death 4): ExTRI2; PMID 35983977
- SMAD2 (SMAD family member 2): ExTRI2; PMID 31399586
- BCL2 (BCL2 apoptosis regulator): ExTRI2; PMID 37921219
- DSPP (dentin sialophosphoprotein): ExTRI2 (4 up, 0 down); PMID 33164644, 35780838

Repressed targets (24):
- POU5F1 (POU class 5 homeobox 1): ExTRI2 (0 up, 6 down); PMID 25216927, 29393344, 15047715, 22912667, 19997087, 19274063
- HSD3B1 (hydroxy-delta-5-steroid dehydrogenase, 3 beta- and steroid delta-isomerase 1): ExTRI2; PMID 34794910
- SMAD7 (SMAD family member 7): ExTRI2 (1 up, 1 down); PMID 21258410, 23938591
- CASP3 (caspase 3): ExTRI2; PMID 37921219
- CASP7 (caspase 7): ExTRI2; PMID 26783238
- CASP8 (caspase 8): ExTRI2; PMID 26783238
- ADAMTS5 (ADAM metallopeptidase with thrombospondin type 1 motif 5): ExTRI2; PMID 31160553
- COL2A1 (collagen type II alpha 1 chain): ExTRI2; PMID 36208715
- BRCC3 (BRCA1/BRCA2-containing complex subunit 3): ExTRI2 (0 up, 2 down); PMID 33107021
- PTEN (phosphatase and tensin homolog): ExTRI2 (3 up, 5 down); PMID 31677789, 35331737, 36037365, 37870050, 26622940, 27462441, 31592114, 30016585 and 3 more
- DCTN6 (dynactin subunit 6): ExTRI2; PMID 31430374
- BAX (BCL2 associated X, apoptosis regulator): ExTRI2; PMID 37921219
- TP73 (tumor protein p73): ExTRI2; PMID 25071155
- YAP1 (Yes1 associated transcriptional regulator): ExTRI2; PMID 36803368
- CDKN1B (cyclin dependent kinase inhibitor 1B): ExTRI2; PMID 7197742
- CASP9 (caspase 9): ExTRI2; PMID 26662306, 37921219
- STAR (steroidogenic acute regulatory protein): ExTRI2; PMID 34794910
- ADARB1 (adenosine deaminase RNA specific B1): ExTRI2; PMID 21847096
- VIM (vimentin): ExTRI2; PMID 23938591
- CLCN5 (Cl-/H+ antiporter 5): ExTRI2; PMID 12698368, 11116157
- EGR2 (early growth response 2): ExTRI2 (0 up, 2 down); PMID 25216927, 19651900
- ACAN (aggrecan): ExTRI2; PMID 36208715
- FASLG (Fas ligand): ExTRI2 (1 up, 1 down); PMID 19651900
- CYP11A1 (cytochrome P450 family 11 subfamily A member 1): ExTRI2; PMID 34794910

Targets with no sign in the literature, given a positive sign by the database's default rules (22):
- CALCOCO2 (calcium binding and coiled-coil domain 2): ExTRI2; PMID 35331737
- CCR5 (C-C motif chemokine receptor 5): ExTRI2; PMID 26662306
- CXCR3 (C-X-C motif chemokine receptor 3): ExTRI2; PMID 26662306
- GDF10 (growth differentiation factor 10): ExTRI2; PMID 36208715
- GJA1 (gap junction protein alpha 1): ExTRI2; PMID 36208715
- GRIA2 (glutamate ionotropic receptor AMPA type subunit 2): ExTRI2; PMID 21847096
- MIR140 (microRNA 140): ExTRI2; PMID 31160553
- MMP9 (matrix metallopeptidase 9): ExTRI2; PMID 26662306
- MORC4 (MORC family CW-type zinc finger 4): ExTRI2; PMID 36932196
- NOTCH1 (notch receptor 1): ExTRI2; PMID 35545948
- OPTN (optineurin): ExTRI2; PMID 35331737
- PARP1 (poly(ADP-ribose) polymerase 1): ExTRI2; PMID 32139900, 36257929, 34555594
- PDCD6IP (programmed cell death 6 interacting protein): ExTRI2; PMID 26490116
- POLR2A (RNA polymerase II subunit A): ExTRI2; PMID 17526739
- POLR2F (RNA polymerase II, I and III subunit F): ExTRI2; PMID 21847096
- RAP1A (RAP1A, member of RAS oncogene family): ExTRI2; PMID 37946677
- SIRT1 (sirtuin 1): ExTRI2; PMID 32627301
- SLC11A2 (solute carrier family 11 member 2): ExTRI2; PMID 18776082
- SOX2 (SRY-box transcription factor 2): ExTRI2; PMID 34732716
- SOX9 (SRY-box transcription factor 9): ExTRI2; PMID 21628799
- SQSTM1 (sequestosome 1): ExTRI2; PMID 35331737
- STAT3 (signal transducer and activator of transcription 3): ExTRI2; PMID 32627301
